KCNK3 (potassium channel, subfamily K, member 3)
Signalling relations curated in SPIKE. Organism: Homo sapiens.

Interacts with: COPB1 (IP) [PMID 16713569]; YWHAB [PMID 12437930]